long-chain-fatty-acid---protein ligase
EC 6.2.1.19
Class: Ligases > Forming carbon-sulfur bonds > Acid-thiol ligases
Systematic name: long-chain-fatty-acid:protein ligase (AMP-forming)
Also called: luxE (gene name); acyl-protein synthetase; long-chain-fatty-acid---luciferin-component ligase

## Reaction
- ATP + a long-chain fatty acid + [protein]-L-cysteine = AMP + diphosphate + a [protein]-S-(long-chain-acyl)-L-cysteine

## Reactions in KEGG
- ATP + Long-chain fatty acid + [Protein]-L-cysteine <=> AMP + Diphosphate + [Protein]-S-(long-chain-acyl)-L-cysteine (R01407)

## Substrates
- ATP; long-chain fatty acid; [protein]-L-cysteine

## Products
- AMP; diphosphate; [protein]-S-(long-chain-acyl)-L-cysteine

## Comment
- Together with a hydrolase component (EC 3.1.2.2/EC 3.1.2.14) and a reductase component (EC 1.2.1.50), this enzyme forms a multienzyme fatty acid reductase complex that produces the long-chain aldehyde substrate of the bacterial luciferase enzyme (EC 1.14.14.3). The enzyme activates free long-chain fatty acids, generated by the action of the transferase component, forming a fatty acyl-AMP intermediate, followed by the transfer of the acyl group to an internal L-cysteine residue. It then transfers the acyl group to EC 1.2.1.50, long-chain acyl-protein thioester reductase.

## Orthologs
- long-chain-fatty-acid---luciferin-component ligase (luxE, K06046)

## History
- EC 6.2.1.19 created 1986, modified 2011, modified 2016

## References
- Riendeau D et al. Resolution of the fatty acid reductase from Photobacterium phosphoreum into acyl protein synthetase and acyl-CoA reductase activities. Evidence for an enzyme complex. J Biol Chem 257:6908-15 (1982) PMID:7085612
- Rodriguez A and Meighen E. Fatty acyl-AMP as an intermediate in fatty acid reduction to aldehyde in luminescent bacteria. J Biol Chem 260:771-4 (1985) PMID:3968067
- Wall L and Meighen EA. Subunit structure of the fatty-acid reductase complex from Photobacterium phosphoreum. Biochemistry 25:4315-4321 (1986)
- Soly RR and Meighen EA. Identification of the acyl transfer site of fatty acyl-protein synthetase from bioluminescent bacteria. J Mol Biol 219:69-77 (1991) PMID:2023262
- Lin JW et al. Nucleotide sequence and functional analysis of the luxE gene encoding acyl-protein synthetase of the lux operon from Photobacterium leiognathi. Biochem Biophys Res Commun 228:764-73 (1996) PMID:8941351
